Prolactin-Stimulated Activation of ERK1/2 Mitogen-Activated Protein Kinases is Controlled by PI3-Kinase/Rac/PAK Signaling Pathway in Breast Cancer Cells
Prolactin-Stimulated Activation of ERK1/2 Mitogen-Activated Protein Kinases is Controlled by PI3-Kinase/Rac/PAK Signaling Pathway in Breast Cancer Cells. Edita Aksamitiene, et al. Cell Signal. ;23(11):1794-1805. PMC3156300, Figure 9

Solid lines with arrows show the activation or phosphorylation of proteins. Dotted lines indicate the formation of phosphatidylinositol-trisphosphate (PIP3) by PI3-kinase. Solid lines with circular ends represent protein-protein and protein-lipid interactions. Thick solid lines show prevailing routes of ERK1/2 activation.

Text mining of the figure suggests these Homo sapiens genes: PRL, PRLR, JAK2, PDK1, GRB2
